Transferred to 7.5.2.4
EC 3.6.3.40
Class: Hydrolases > Acting on acid anhydrides > Acting on acid anhydrides to catalyse transmembrane movement of substances

Comment
  Transferred entry: teichoic-acid-transporting ATPase. Now EC 7.5.2.4, teichoic-acid-transporting ATPase

History
  EC 3.6.3.40 created 2000, deleted 2018
